Organism: Edwardsiella ictaluri (strain 93-146)

Member: Glycogen synthase, gene glgA (NT01EI_3677), UniProt C5B965, EC 2.4.1.21
  [(1->4)-alpha-D-glucosyl](n) + ADP-alpha-D-glucose = [(1->4)-alpha-D-glucosyl](n+1) + ADP + H(+) [RHEA:18189]
  Function: Synthesizes alpha-1,4-glucan chains using ADP-glucose.
  Evidence for the pathway: by sequence model

Pathway: glycogen biosynthesis (glycan biosynthesis) in Edwardsiella ictaluri (strain 93-146).
